Ortholog: ankyrin repeat and SOCS box protein 5
KEGG ortholog K10327
Symbol: ASB5

## Functional classification
- KEGG Orthology (KO) > Brite Hierarchies > Protein families: genetic information processing > Ubiquitin system
- Ubiquitin system > Ubiquitin ligases (E3) > Multi subunit Ring-finger type E3 > Cul5 complex > Target recognizing subunit

## Genes in model organisms
- Homo sapiens (human): ASB5
- Mus musculus (house mouse): Asb5
- Rattus norvegicus (rat): Asb5
- Danio rerio (zebrafish): asb5a, asb5b

## References
- Kile BT et al. The SOCS box: a tale of destruction and degradation. Trends Biochem Sci 27:235-41 (2002) doi:10.1016/S0968-0004(02)02085-6
